# GLUK1-GLUK2-GLUK4 glutamate ionotropic kainate-type receptor complex
Organism: Homo sapiens
Complex Portal accession: CPX-8632
Also called: GRIK1/2/4 receptor complex; GluK1/K2/K4 receptor complex; KAR receptor complex; Glutamate receptor complex
Assembly: Heterotetramer

An ionotropic glutamate receptor which localizes either post-synaptically to drive synaptic depolarization or pre-synaptically to regulate neurotransmitter release. Belonging to the kainate-type glutamate receptors (KARs) sub-family, GluKs are ligand-gated cation channels activated by the neurotransmitter l-glutamate. GluKs play complex roles in neural development and CNS function.

Properties: Binding to L-glutamate results in a conformational change which leads to the opening of the cation channel. This causes the conversion of a chemical signal into an electrical impulse and an influx of calcium and sodium ions, leading to membrane depolarization. The receptor then desensitizes rapidly and enters a transient inactive state, characterized by the presence of the bound agonist. GLUK4 is an obligate heterotetramer which requires GLUKs 1-3 to reach the neuronal surface. GluK1/K2/K4 tetramers are able to form in a combination of a 2:1:1, 1:2:1 or a 1:1:2 stoichiometry.

Gene Ontology: kainate selective glutamate receptor complex (GO:0032983); glutamatergic synapse (GO:0098978); glutamate receptor signaling pathway (GO:0007215); kainate selective glutamate receptor activity (GO:0015277); glutamate binding (GO:0016595)

Components:
- GRIK1 (Glutamate receptor ionotropic, kainate 1, UniProt P39086), 2 copies
- GRIK2 (Glutamate receptor ionotropic, kainate 2, UniProt Q13002), 2 copies
- GRIK4 (Glutamate receptor ionotropic, kainate 4, UniProt Q16099), 2 copies

Evidence: biological system reconstruction evidence based on paralogy evidence used in manual assertion (ECO:0005546)
References: PMID 34706237